Organism: Mus musculus
Source: CORUM 5.0

Subunits:
1. Hmgb1
2. Rag1
3. Rag2
4. Xrcc5
5. Xrcc6

Complex: Rag1-Rag2-Ku70-Ku80 protein-DNA complex